Left side:
- succinyl-CoA [succinyl-CoA(5−)]: CHEBI:57292; formula C25H35N7O19P3S, charge -5; SMILES CC(C)(COP(=O)([O-])OP(=O)([O-])OC[C@H]1O[C@@H](n2cnc3c(N)ncnc32)[C@H](O)[C@@H]1OP(=O)([O-])[O-])[C@@H](O)C(=O)NCCC(=O)NCCSC(=O)CCC(=O)[O-]
- H2O [water]: CHEBI:15377; formula H2O, charge 0; SMILES O
Right side:
- succinyl-4'-phosphopantetheine [S-succinyl-4'-phosphopantetheine(3−)]: CHEBI:172364; formula C15H24N2O10PS, charge -3; SMILES CC(C)(COP(=O)([O-])[O-])[C@@H](O)C(=O)NCCC(=O)NCCSC(=O)CCC(=O)[O-]
- adenosine 3',5'-bisphosphate [adenosine 3',5'-bismonophosphate(4−)]: CHEBI:58343; formula C10H11N5O10P2, charge -4; SMILES Nc1ncnc2c1ncn2[C@@H]1O[C@H](COP(=O)([O-])[O-])[C@@H](OP(=O)([O-])[O-])[C@H]1O
- 2 x H(+) [hydron]: CHEBI:15378; formula H, charge 1; SMILES [H+]
Reaction SMILES (left to right): CC(C)(COP(=O)([O-])OP(=O)([O-])OC[C@H]1O[C@@H](N2C=NC3=C2N=CN=C3N)[C@H](O)[C@@H]1OP(=O)([O-])[O-])[C@@H](O)C(=O)NCCC(=O)NCCSC(=O)CCC(=O)[O-].[H]O[H]>>CC(C)(COP(=O)([O-])[O-])[C@@H](O)C(=O)NCCC(=O)NCCSC(=O)CCC(=O)[O-].NC1=NC=NC2=C1N=CN2[C@@H]1O[C@H](COP(=O)([O-])[O-])[C@@H](OP(=O)([O-])[O-])[C@H]1O.[H+].[H+]
Status: approved, chemically balanced.

Enzymes curated in Swiss-Prot (11 proteins, 7 organisms):
- Mus musculus (Mouse): Nudt19, Acyl-coenzyme A diphosphatase NUDT19 (P11930; physiological direction left-to-right; experimental; PMID:29378847); Nudt7, Peroxisomal coenzyme A diphosphatase NUDT7 (Q99P30; physiological direction left-to-right; experimental; PMID:29378847); Nudt8, Mitochondrial coenzyme A diphosphatase NUDT8 (Q9CR24; physiological direction left-to-right; experimental; PMID:31004344)
- Gallus gallus (Chicken): NUDT19, Acyl-coenzyme A diphosphatase NUDT19 (Q5ZL13; physiological direction left-to-right; by similarity)
- Homo sapiens (Human): NUDT19, Acyl-coenzyme A diphosphatase NUDT19 (A8MXV4; physiological direction left-to-right; by similarity); NUDT7, Peroxisomal coenzyme A diphosphatase NUDT7 (P0C024; physiological direction left-to-right; by similarity); NUDT8, Mitochondrial coenzyme A diphosphatase NUDT8 (Q8WV74; physiological direction left-to-right; by similarity)
- Mus caroli (Ryukyu mouse) (Ricefield mouse): Nudt19, Acyl-coenzyme A diphosphatase NUDT19 (Q7M0H3; physiological direction left-to-right; by similarity)
- Mus saxicola (Elliot's brown spiny mouse) (Rock-loving mouse): Nudt19, Acyl-coenzyme A diphosphatase NUDT19 (Q7M0H4; physiological direction left-to-right; by similarity)
- Rattus norvegicus (Rat): Nudt19, Acyl-coenzyme A diphosphatase NUDT19 (Q6AYD9; physiological direction left-to-right; by similarity)
- Xenopus laevis (African clawed frog): nudt19, Acyl-coenzyme A diphosphatase NUDT19 (Q5PQ50; physiological direction left-to-right; by similarity)

Literature: PMID:31004344

These participants make up RHEA:67472: succinyl-CoA + H2O = succinyl-4'-phosphopantetheine + adenosine 3',5'-bisphosphate + 2 H(+)
Gene Ontology function: GO:0010945 coenzyme A diphosphatase activity
Specific form of: an acyl-CoA + H2O = an acyl-4'-phosphopantetheine + adenosine 3',5'-bisphosphate + 2 H(+) (RHEA:50044)
